Compound: 2-Deoxy-scyllo-inosamine
KEGG compound C17580

Properties
Formula: C6H13NO4
Exact mass: 163.0845
Mol weight: 163.17

Reactions
2-Deoxy-scyllo-inosose + L-Glutamine <=> 2-Deoxy-scyllo-inosamine + 2-Oxoglutaramate (R08890, EC 2.6.1.100)
2-Deoxy-scyllo-inosamine + NAD+ <=> 3-Amino-2,3-dideoxy-scyllo-inosose + NADH + H+ (R08892, EC 1.1.1.329)
2-Deoxy-scyllo-inosamine + S-Adenosyl-L-methionine <=> 3-Amino-2,3-dideoxy-scyllo-inosose + L-Methionine + 5'-Deoxyadenosine (R08893, EC 1.1.99.38)
2-Deoxy-scyllo-inosamine + NADP+ <=> 3-Amino-2,3-dideoxy-scyllo-inosose + NADPH + H+ (R10130, EC 1.1.1.329)

Pathways
Neomycin, kanamycin and gentamicin biosynthesis (map00524)
Biosynthesis of secondary metabolites (map01110)

Cross-references
CAS: 72075-06-0
PubChem: 96023925
ChEBI: 65046
PDB-CCD: 25W[PDBj]
NIKKAJI: J1.521.043E
